MRPL40: pathway-derived functional interactions
Reactome functional interaction network. Organism: Homo sapiens.

- MRPL40 is acted on by [catalysis, same complex, shared input] AURKAIP1, CHCHD1, DAP3, ERAL1, KGD4, MRPS10, MRPS11, MRPS12, MRPS14, MRPS15, MRPS16, MRPS17, MRPS18A, MRPS18B, MRPS18C, MRPS2, MRPS21, MRPS22, MRPS23, MRPS24, MRPS25, MRPS26, MRPS27, MRPS28, MRPS30, MRPS31, MRPS33, MRPS34, MRPS35, MRPS5, MRPS6, MRPS7, MRPS9, PTCD3.
- MRPL40 is acted on by [catalysis, shared input] MTIF2, MTIF3.
- MRPL40 is acted on by [expression control] GATA2.
- MRPL40 is functionally linked, without direction, to [same complex, shared input] GFM1, GFM2, MRPL58, MRRF, MTRF1L, TUFM.
- MRPL40 is functionally linked, without direction, to [same complex] GADD45GIP1, MRPL1, MRPL10, MRPL11, MRPL12, MRPL13, MRPL14, MRPL15, MRPL16, MRPL17, MRPL18, MRPL19, MRPL2, MRPL20, MRPL21, MRPL22, MRPL23, MRPL24, MRPL27, MRPL28, MRPL3, MRPL30, MRPL32, MRPL33, MRPL34, MRPL35, MRPL36, MRPL37, MRPL38, MRPL39, MRPL4, MRPL41, MRPL42, MRPL43, MRPL44, MRPL45, MRPL46, MRPL47, MRPL48, MRPL49, MRPL50, MRPL51, MRPL52, MRPL53, MRPL54, MRPL55, MRPL57, MRPL9, OXA1L.